MNXR167047: reaction in the MetaNetX namespace

Reaction: a 1,2-diacyl-sn-glycero-3-phospho-(1D-myo-inositol) (MNXM1364165) + CoA (MNXM727276) = a 2-acyl-sn-glycero-3-phospho-D-myo-inositol (MNXM1400) + an acyl-CoA (MNXM729257)
Not balanced or not checked.
Compounds:
- a 1,2-diacyl-sn-glycero-3-phospho-(1D-myo-inositol) (MNXM1364165; chebi:57880), C11H16O13P*2, charge -1, SMILES [*]C(=O)OC[C@H](COP(=O)([O-])O[C@@H]1[C@H](O)[C@H](O)[C@@H](O)[C@H](O)[C@H]1O)OC([*])=O
- CoA (MNXM727276; chebi:57287), C21H32N7O16P3S, charge -4, SMILES CC(C)(COP(=O)([O-])OP(=O)([O-])OC[C@H]1O[C@@H](N2C=NC3=C2N=CN=C3N)[C@H](O)[C@@H]1OP(=O)([O-])[O-])[C@@H](O)C(=O)NCCC(=O)NCCS
- a 2-acyl-sn-glycero-3-phospho-D-myo-inositol (MNXM1400; chebi:64872), C10H17O12P*, charge -1, SMILES [*]C(=O)O[C@H](CO)COP(=O)([O-])O[C@@H]1[C@H](O)[C@H](O)[C@@H](O)[C@H](O)[C@H]1O
- an acyl-CoA (MNXM729257; chebi:58342), C22H31N7O17P3S*, charge -4, SMILES [*]C(=O)SCCNC(=O)CCNC(=O)[C@H](O)C(C)(C)COP(=O)([O-])OP(=O)([O-])OC[C@H]1O[C@@H](N2C=NC3=C2N=CN=C3N)[C@H](O)[C@@H]1OP(=O)([O-])[O-]

The same reaction in each source database:
- Rhea 35271: a 2-acyl-sn-glycero-3-phospho-D-myo-inositol + an acyl-CoA = a 1,2-diacyl-sn-glycero-3-phospho-(1D-myo-inositol) + CoA
